Organism: Synechococcus sp. (strain CC9311)

Sub-pathway: S-adenosyl-L-methionine from L-methionine
Step 1 of 1: S-adenosylmethionine synthase, gene metK (sync_0529), UniProt Q0ICR7, EC 2.5.1.6
  L-methionine + ATP + H2O = S-adenosyl-L-methionine + phosphate + diphosphate [RHEA:21080]
  Cofactors: Mg(2+), K(+)
  Location: Cytoplasm
  Function: Catalyzes the formation of S-adenosylmethionine (AdoMet) from methionine and ATP. The overall synthetic reaction is composed of two sequential steps, AdoMet formation and the subsequent tripolyphosphate hydrolysis which occurs prior to release of AdoMet from the enzyme.
  Evidence for the pathway: by sequence model

Pathway: S-adenosyl-L-methionine biosynthesis (amino-acid biosynthesis) in Synechococcus sp. (strain CC9311).
